# thiamine kinase
EC 2.7.1.89
Class: Transferases > Transferring phosphorus-containing groups > Phosphotransferases with an alcohol group as acceptor
Systematic name: ATP:thiamine phosphotransferase
Also called: thiamin kinase (phosphorylating); thiamin phosphokinase; ATP:thiamin phosphotransferase; thiamin kinase

Reaction:
  ATP + thiamine = ADP + thiamine phosphate

Reactions in KEGG:
  ATP + Thiamine <=> ADP + Thiamin monophosphate (R02134)

Substrates:
  ATP; thiamine

Products:
  ADP; thiamine phosphate

Pathways:
  Thiamine metabolism (map00730)
  Metabolic pathways (map01100)

Orthologs:
  thiamine kinase (thiK, K07251): E. coli thiK

History:
  EC 2.7.1.89 created 1976

References:
  Iwashima A et al. Conversion of thiamine to thiamine monophosphate by cell-free extracts of Escherichia coli. Biochim Biophys Acta 258:333-6 (1972) PMID:4550803
